MNXR179370: L-ASCORBATE-PEROXIDASE-RXN

Reaction: L-dehydroascorbic acid = L-ascorbate + H2O2
Not balanced or not checked.
Compounds:
- L-dehydroascorbic acid (MNXM1108062; chebi:27956), C6H6O6, charge 0, SMILES O=C1O[C@H]([C@@H](O)CO)C(=O)C1=O
- L-ascorbate (MNXM727871; chebi:38290), C6H7O6, charge -1, SMILES O=C1O[C@H]([C@@H](O)CO)C([O-])=C1O
- H2O2 (MNXM732620; chebi:16240), H2O2, charge 0, SMILES [H]OO[H]

The same reaction in each source database:
- ModelSEED rxn30721 (L-ASCORBATE-PEROXIDASE-RXN; reac_463): H2O2 + L-Ascorbate = Dehydroascorbate
